CellML model, repository ModelEngineering/ExplorerSB: Modelling a Genetic Oscillator

Publication: PMID 11972055

This CellML modelis known to run in OpenCell and COR to reproduce the results published in the paper on which it is based (figures 2 and 3).
ABSTRACT: A wide range of organisms use circadian clocks to keep internal sense of daily time and regulate their behavior accordingly. Most of these clocks use intracellular genetic networks based on positive and negative regulatory elements. The integration of these "circuits" at the cellular level imposes strong constraints on their functioning and design. Here, we study a recently proposed model [Barkai, N. and Leibler, S. (2000) Nature (London), 403, 267-268] that incorporates just the essential elements found experimentally. We show that this type of oscillator is driven mainly by two elements: the concentration of a repressor protein and the dynamics of an activator protein forming an inactive complex with the repressor. Thus, the clock does not need to rely on mRNA dynamics to oscillate, which makes it especially resistant to fluctuations. Oscillations can be present even when the time average of the number of mRNA molecules goes below one. Under some conditions, this oscillator is not only resistant to but, paradoxically, also enhanced by the intrinsic biochemical noise.
The original paper reference is cited below:
Mechanisms of noise-resistance in genetic oscillators, Jose M. G. Vilar, Hao Yuan Kueh, Naama Barkai, and Stanislas Leibler, 2002,Proceedings of the National Academy of Sciences of the United States of America, 99, 5988-5992. PubMed ID: 11972055

Component A
  values: A = 0 molecules
  d(A)/dtime = 1 / 1 * ((-1) * RXN1 + (-1) * RXN2 + (-1) * RXN5 + (-1) * RXN11 + RXN6 + RXN10 + RXN12)
Component C
  values: C = 0 molecules
  d(C)/dtime = 1 / 1 * ((-1) * RXN3 + RXN1)
Component DA
  values: DA = 1 molecules
  d(DA)/dtime = 1 / 1 * ((-1) * RXN5 + (-1) * RXN7 + RXN6 + RXN7)
Component DAp
  values: DAp = 0 molecules
  d(DAp)/dtime = 1 / 1 * ((-1) * RXN6 + (-1) * RXN8 + RXN5 + RXN8)
Component DR
  values: DR = 1 molecules
  d(DR)/dtime = 1 / 1 * ((-1) * RXN11 + (-1) * RXN13 + RXN12 + RXN13)
Component DRP
  values: DRP = 1 molecules
  d(DRP)/dtime = 1 / 1 * ((-1) * RXN12 + (-1) * RXN14 + RXN11 + RXN14)
Component MA
  values: MA = 0 molecules
  d(MA)/dtime = 1 / 1 * ((-1) * RXN9 + (-1) * RXN10 + RXN7 + RXN8 + RXN10)
Component MR
  values: MR = 0 molecules
  d(MR)/dtime = 1 / 1 * ((-1) * RXN15 + (-1) * RXN16 + RXN13 + RXN14 + RXN16)
Component R
  values: R = 0 molecules
  d(R)/dtime = 1 / 1 * ((-1) * RXN1 + (-1) * RXN4 + RXN3 + RXN16)
Component RXN1
  values: Gamma_1 = 2 second order rate
  RXN1 = A * R * Gamma_1
Component RXN2
  values: Delta_1 = 1 first order rate
  RXN2 = A * Delta_1
Component RXN3
  values: Delta_2 = 1 first order rate
  RXN3 = C * Delta_2
Component RXN4
  values: Delta_3 = 0.2 first order rate
  RXN4 = R * Delta_3
Component RXN5
  values: Gamma_2 = 1 second order rate
  RXN5 = A * DA * Gamma_2
Component RXN6
  values: Thetha_1 = 50 first order rate
  RXN6 = DAp * Thetha_1
Component RXN7
  values: Alpha_1 = 50 first order rate
  RXN7 = DA * Alpha_1
Component RXN8
  values: Alpha_2 = 500 first order rate
  RXN8 = DAp * Alpha_2
Component RXN9
  values: Delta_4 = 10 first order rate
  RXN9 = MA * Delta_4
Component RXN10
  values: BetaA_1 = 50 first order rate
  RXN10 = MA * BetaA_1
Component RXN11
  values: Gamma_3 = 1 second order rate
  RXN11 = A * DR * Gamma_3
Component RXN12
  values: Theta_2 = 100 first order rate
  RXN12 = DRP * Theta_2
Component RXN13
  values: Alpha_3 = 0.01 first order rate
  RXN13 = DR * Alpha_3
Component RXN14
  values: Alpha_4 = 50 first order rate
  RXN14 = DRP * Alpha_4
Component RXN15
  values: Delta_5 = 0.5 first order rate
  RXN15 = MR * Delta_5
Component RXN16
  values: BetaR_1 = 5 first order rate
  RXN16 = MR * BetaR_1